References for The Filamentous Cyanobacterial Septal Pore (Septum) Family (TC 1.V.1)

Bornikoel, J., A. Carrión, Q. Fan, E. Flores, K. Forchhammer, V. Mariscal, C.W. Mullineaux, R. Perez, N. Silber, C.P. Wolk, and I. Maldener. (2017). Role of Two Cell Wall Amidases in Septal Junction and Nanopore Formation in the Multicellular Cyanobacterium sp. PCC 7120. Front Cell Infect Microbiol 7: 386.
Escudero, L., V. Mariscal, and E. Flores. (2015). Functional Dependence between Septal Protein SepJ from Anabaena sp. Strain PCC 7120 and an Amino Acid ABC-Type Uptake Transporter. J. Bacteriol. 197: 2721-2730.
Flores, E., M. Nieves-Morión, and C.W. Mullineaux. (2018). Cyanobacterial Septal Junctions: Properties and Regulation. Life (Basel) 9:.
Nürnberg, D.J., V. Mariscal, J. Bornikoel, M. Nieves-Morión, N. Krauß, A. Herrero, I. Maldener, E. Flores, and C.W. Mullineaux. (2015). Intercellular diffusion of a fluorescent sucrose analog via the septal junctions in a filamentous cyanobacterium. MBio 6: e02109.